SRO77 (SGD:S000000202)
GO-CAM causal activity model. Organism: Saccharomyces cerevisiae S288C.

Annotated activities:
- SRO77 has no recorded molecular function [no data found: GO_REF:0000015]
- SRO77 acts in Golgi to plasma membrane transport [physical interaction: PMID 10402465]
- SRO77 acts in exocytosis [genetic interaction: PMID 10402465]
Other statements:
- SRO77 (located in cellular bud neck) [high throughput direct assay: PMID 26928762]
- SRO77 (located in plasma membrane) [physical interaction: PMID 10402465]